Left side:
- L-cystine [L-cystine zwitterion] (outside): CHEBI:35491; formula C6H12N2O4S2, charge 0; SMILES [NH3+][C@@H](CSSC[C@H]([NH3+])C(=O)[O-])C(=O)[O-]
- L-aspartate [L-aspartate(1−)] (inside): CHEBI:29991; formula C4H6NO4, charge -1; SMILES [NH3+][C@@H](CC(=O)[O-])C(=O)[O-]
Right side:
- L-cystine [L-cystine zwitterion] (inside): CHEBI:35491; formula C6H12N2O4S2, charge 0; SMILES [NH3+][C@@H](CSSC[C@H]([NH3+])C(=O)[O-])C(=O)[O-]
- L-aspartate [L-aspartate(1−)] (outside): CHEBI:29991; formula C4H6NO4, charge -1; SMILES [NH3+][C@@H](CC(=O)[O-])C(=O)[O-]
Reaction SMILES (left to right): [NH3+][C@@H](CSSC[C@H]([NH3+])C(=O)[O-])C(=O)[O-].[NH3+][C@@H](CC(=O)[O-])C(=O)[O-]>>[NH3+][C@@H](CSSC[C@H]([NH3+])C(=O)[O-])C(=O)[O-].[NH3+][C@@H](CC(=O)[O-])C(=O)[O-]
Status: approved, transport across a membrane, chemically balanced.

Enzymes curated in Swiss-Prot (3 proteins, 3 organisms):
- Mus musculus (Mouse): Slc7a13, Solute carrier family 7 member 13 (Q91WN3; experimental; PMID:26739563)
- Homo sapiens (Human): SLC7A13, Solute carrier family 7 member 13 (Q8TCU3; by similarity)
- Rattus norvegicus (Rat): Slc7a13, Solute carrier family 7 member 13 (Q5RKI7; by similarity)

Literature: PMID:26739563

These participants make up RHEA:76299: L-cystine(out) + L-aspartate(in) = L-cystine(in) + L-aspartate(out)
